Organism: Homo sapiens
Source: HGNC, mainclass

Members (6):
ARRDC1, ARRDC2, ARRDC3, ARRDC4, ARRDC5, TXNIP

Category: Alpha arrestins